Olfr20 (MGI:MGI:109315)
GO-CAM causal activity model. Organism: Mus musculus.

Annotated activities:
- Or1e1 acts causally upstream of or within sensory perception of smell [PMID 14611657]
- Or1e1 acts causally upstream of or within G protein-coupled receptor signaling pathway [PMID 14611657]
- Or1e1 has olfactory receptor activity [PMID 14611657]
Other statements:
- Or1e1 (located in membrane) [PMID 14611657]